# Histone-lysine N-methyltransferase MLL (gene MLL, UniProt Q03164, HMDBP01970, locus 11q23); also called ALL-1, C-terminal cleavage product of 180 kDa, CXXC-type zinc finger protein 7, KMT2A, Lysine N-methyltransferase 2A, MLL cleavage product C180, MLL cleavage product N320, N-terminal cleavage product of 320 kDa, Trithorax-like protein, Zinc finger protein HRX, p180, p320

Organism: Homo sapiens
EC: 2.1.1.364, 2.1.1.-
Location: MLL cleavage product C180:Nucleus
General function: Involved in DNA binding
Specific function: Histone methyltransferase that plays an essential role in early development and hematopoiesis. Catalytic subunit of the MLL1/MLL complex, a multiprotein complex that mediates both methylation of 'Lys-4' of histone H3 (H3K4me) complex and acetylation of 'Lys-16' of histone H4 (H4K16ac). In the MLL1/MLL complex, it specifically mediates H3K4me, a specific tag for epigenetic transcriptional activation. Has weak methyltransferase activity by itself, and requires other component of the MLL1/MLL complex to obtain full methyltransferase activity. Has no activity toward histone H3 phosphorylated on 'Thr-3', less activity toward H3 dimethylated on 'Arg-8' or 'Lys-9', while it has higher activity toward H3 acetylated on 'Lys-9'. Required for transcriptional activation of HOXA9. Promotes PPP1R15A-induced apoptosis.
Domains: PHD (PF00628), SET (PF00856), FYRC (PF05965), FYRN (PF05964), zf-CXXC (PF02008)

## Reactions
S-Adenosylmethionine + L-lysine-[histone] = S-Adenosylhomocysteine + N(6)-methyl-L-lysine-[histone] (experimental data)
Protein lysine + S-Adenosylmethionine = Protein N6-methyl-L-lysine + S-Adenosylhomocysteine (experimental data; R03875)
S-Adenosylmethionine + Protein N6-methyl-L-lysine = S-Adenosylhomocysteine + Protein N6,N6-dimethyl-L-lysine (experimental data; R04866)
S-Adenosylmethionine + Protein N6,N6-dimethyl-L-lysine = S-Adenosylhomocysteine + Protein N6,N6,N6-trimethyl-L-lysine (experimental data; R04867)

## Pathways
Lysine degradation (map00310); Transcriptional misregulation in cancer (map05202)

## Associated metabolites
S-Adenosylmethionine; L-Lysine; S-Adenosylhomocysteine

## Gene Ontology
Biological process: positive regulation of transporter activity; positive regulation of cellular response to drug; histone H3-K4 trimethylation; histone H4-K16 acetylation; embryonic hemopoiesis; positive regulation of transcription from RNA polymerase II promoter; protein complex assembly; transcription from RNA polymerase II promoter; apoptotic process
Cellular component: MLL1 complex
Component: protein complex; membrane-bounded organelle; organelle; macromolecular complex; intracellular membrane-bounded organelle; nucleus; methyltransferase complex; histone methyltransferase complex
Function: dna binding; nucleic acid binding; ion binding; transferase activity, transferring one-carbon groups; methyltransferase activity; protein methyltransferase activity; protein-lysine n-methyltransferase activity; histone-lysine n-methyltransferase activity; histone methyltransferase activity (h3-k4 specific); cation binding; metal ion binding; binding; catalytic activity; transition metal ion binding; zinc ion binding; transferase activity; protein binding
Molecular function: protein homodimerization activity; histone methyltransferase activity (H3-K4 specific); AT DNA binding; unmethylated CpG binding; sequence-specific DNA binding transcription factor activity; transcription regulatory region DNA binding; histone acetyl-lysine binding; zinc ion binding; metal ion binding
Process: chromatin modification; regulation of transcription, dna-dependent; regulation of transcription; regulation of gene expression; regulation of macromolecule metabolic process; regulation of metabolic process; regulation of biological process; biological regulation; chromatin organization; chromosome organization; organelle organization; cellular process; cellular component organization at cellular level

## References
PMID 19608861, PMID 18669648, PMID 19690332, PMID 19369195, PMID 15302935, PMID 17081983, PMID 17924679, PMID 19413330, PMID 18220336, PMID 19007248, PMID 17203973, PMID 11110714, PMID 16565220, PMID 1423624, PMID 8703835, PMID 8378076, PMID 1423625, PMID 1303259, PMID 8401594, PMID 7794749, PMID 7598802, PMID 8162575, PMID 8414518, PMID 12482972, PMID 8950979, PMID 9694699, PMID 9537414, PMID 10490642, PMID 10588740, PMID 10648423, PMID 10706619, PMID 11433529, PMID 12124344, PMID 12453419, PMID 14636557, PMID 12618766, PMID 12618768, PMID 14978793, PMID 14999297, PMID 15199122, PMID 16061630, PMID 15960975, PMID 17500065, PMID 19556245, PMID 16990798, PMID 16253272, PMID 18829459, PMID 19187761